Platydesmine <=> Dictamnine
KEGG reaction R08475

## Equation
Platydesmine <=> Dictamnine

## Compounds
* Dictamnine (C10660, C12H9NO2)
* Platydesmine (C16721, C15H17NO3)

## Substrate-product pairs
* Dictamnine / Platydesmine (RC02250)

## Pathways
* Biosynthesis of various alkaloids (map00996)

## Comment
* multi-step reaction
* incomplete reaction
